Organism: Dictyostelium discoideum (Social amoeba)

Sub-pathway: L-homocysteine from S-adenosyl-L-homocysteine
Step 1 of 1: Adenosylhomocysteinase, gene sahA, UniProt P10819, EC 3.13.2.1
  S-adenosyl-L-homocysteine + H2O = L-homocysteine + adenosine [RHEA:21708]
  Cofactors: NAD(+)
  Function: Adenosylhomocysteine is a competitive inhibitor of S-adenosyl-L-methionine-dependent methyl transferase reactions; therefore adenosylhomocysteinase may play a key role in the control of methylations via regulation of the intracellular concentration of adenosylhomocysteine.

Pathway: L-homocysteine biosynthesis (amino-acid biosynthesis) in Dictyostelium discoideum (Social amoeba).
